MNXR164136: reaction in the MetaNetX namespace

Reaction: a reduced flavin (MNXM728238) + O2 (MNXM735438) + ent-cassa-12,15-dien-2beta,3beta-ol (MNXM745662) = an oxidized flavin (MNXM729100) + ent-3beta-hydroxycassa-12,15-dien-2-one (MNXM745664) + 2 H2O (WATER)
Not balanced or not checked.

The same reaction in each source database:
- MetaCyc RXN-18946: ent-cassa-12,15-dien-2beta,3beta-diol + a reduced [NADPH-hemoprotein reductase] + dioxygen => ent-3beta-hydroxycassa-12,15-dien-2-one + an oxidized [NADPH-hemoprotein reductase] + 2 H2O
